# Fenoverine (INN)
KEGG drug D07095

Properties
Formula: C26H25N3O3S
Exact mass: 459.1617
Mol weight: 459.56

Efficacy
Antispasmodic

Classification
Anatomical Therapeutic Chemical (ATC) classification > A ALIMENTARY TRACT AND METABOLISM > A03 DRUGS FOR FUNCTIONAL GASTROINTESTINAL DISORDERS > A03A DRUGS FOR FUNCTIONAL GASTROINTESTINAL DISORDERS > A03AX Other drugs for functional gastrointestinal disorders > A03AX05 Fenoverine

Comment
ATC code: A03AX05

Cross-references
CAS: 37561-27-6
PubChem: 51091436
LigandBox: D07095
NIKKAJI: J19.448D
